Organism: Homo sapiens
Source: miRTarBase
Content: experimentally tested microRNA to target interactions; genes are those of the organism named

Repressed targets with strong evidence (12):
- ACVR1B (activin A receptor type 1B): Luciferase reporter assay, Immunohistochemistry (IHC), RNA-seq; PMID 31562301
- CCND2 (cyclin D2): EMSA, Luciferase reporter assay, qRT-PCR, Western blotting; EMSA, Luciferase reporter assay, qRT-PCR, Western blotting (site CGCACUCGAUCUAUCCACUUCC); PMID 31729531
- EGFR (epidermal growth factor receptor): Luciferase reporter assay, Microarray, qRT-PCR, Western blot; PMID 23554959, 33194623
- RXRA (retinoid X receptor alpha): Luciferase reporter assay, Microarray, qRT-PCR, Western blot; PMID 23626837
- MT-ND5 (mitochondrially encoded NADH dehydrogenase 5): Luciferase reporter assay, Western blotting, Immunoprecipitaion (IP), Immunofluorescence, qRT-PCR, Flow cytometry; PMID 32381753
- TGFB1 (transforming growth factor beta 1): Luciferase reporter assay, qRT-PCR, Western blot; PMID 28042090
- RAC1 (Rac family small GTPase 1): Luciferase reporter assay, Microarray, qRT-PCR, Western blot; PMID 23554959
- EP300 (EP300 lysine acetyltransferase): Luciferase reporter assay, Microarray, qRT-PCR, Western blot; PMID 23554959
- SMAD4 (SMAD family member 4): Luciferase reporter assay, qRT-PCR, Western blot (site GUUUUGAUUUUGUGAGAGCGUAG, GUUUUGAUUUUGUGAGAAAAUAG); PMID 28105233
- ADM (adrenomedullin): Luciferase reporter assay, qRT-PCR; PMID 32412065
- CUL2 (cullin 2): Microarray, qRT-PCR, Western blot; PMID 22683180
- CLTC (clathrin heavy chain): Luciferase reporter assay, qRT-PCR, Western blot; PMID 25560734

Weak evidence from CLASH, PMID 23622248 (3):
- IGLON5 (IgLON family member 5)
- MKRN1 (makorin ring finger protein 1)
- USP31 (ubiquitin specific peptidase 31)

Weak evidence from HITS-CLIP, PMID 19536157 (1):
CPLX2

Weak evidence from HITS-CLIP, PMID 23313552 (1):
PEAK1

Weak evidence from HITS-CLIP, PMID 23824327 (3):
- C2orf72 (chromosome 2 open reading frame 72)
- KCNK10 (potassium two pore domain channel subfamily K member 10)
- TMEM178B (transmembrane protein 178B)

Weak evidence from HITS-CLIP, PMID 27418678 (2):
- PIN1 (peptidylprolyl cis/trans isomerase, NIMA-interacting 1)
- LHFPL4 (LHFPL tetraspan subfamily member 4)

Weak evidence from PAR-CLIP, PMID 21572407 (3):
PHEX, PDZD2, LHFPL3

Weak evidence from PAR-CLIP, PMID 22012620 (1):
- TLNRD1 (talin rod domain containing 1)

Weak evidence from PAR-CLIP, PMID 23446348 (1):
- IRF4 (interferon regulatory factor 4)

Weak evidence from PAR-CLIP, PMID 23592263 (1):
- CKS2 (CDC28 protein kinase regulatory subunit 2)

Weak evidence from PAR-CLIP, PMID 26701625 (3):
- PWWP3A (PWWP domain containing 3A, DNA repair factor)
- AMOTL1 (angiomotin like 1)
- PRMT1 (protein arginine methyltransferase 1)

microRNA: hsa-miR-574-3p
